Reaction: cyanide + H(+) + 4-methoxybenzaldehyde = (2R)-Hydroxy-2-(4-methoxyphenyl)acetonitrile
Mass and charge balanced.
Compounds:
- cyanide (MNXM1107738; chebi:17514), CN, charge -1, SMILES [C-]#N
- H(+) (MNXM1; mnx:PROTON), H, charge 1, SMILES [H+]
- 4-methoxybenzaldehyde (MNXM20164; chebi:28235), C8H8O2, charge 0, SMILES COC1=CC=C(C=O)C=C1
- (2R)-Hydroxy-2-(4-methoxyphenyl)acetonitrile (MNXM1133013; sabiorkM:31447), C9H9NO2, charge 0, SMILES COC1=CC=C([C@@H](O)C#N)C=C1

The same reaction in each source database:
- SABIO-RK: Cyanide + p-Anisaldehyde = (2R)-Hydroxy-2-(4-methoxyphenyl)acetonitrile

Names: (R)-mandelonitrile lyase
EC numbers: 4.1.2.10 ((R)-mandelonitrile lyase)
Source identifiers: SABIO-RK 15343
MetaNetX MNXR194803
